Pathway figure: MiRNA-190a-5p promotes primordial follicle hyperactivation by targeting PHLPP1 in premature ovarian failure
Paper: MiRNA-190a-5p promotes primordial follicle hyperactivation by targeting PHLPP1 in premature ovarian failure. Yuchi Zhang, et al. Front Genet. 2022;13:1034832. PMC9669437, F1

Caption: The experimental design of this study. The SD female rats divided into two groups: The VCD-treated group and Control group. The two group rats were sacrificed at the same time every day (D1-D15) for 15 consecutive days. After estrous cycle testing, the POF model rats also were collected. Each rat was detected with serum hormone levels (E2, LH, FSH, and AMH) and screened for early differential expression of target miRNAs from those significantly differentially expressed on POF model rats (miRNA-190a-5p, miRNA-98-5p, miRNA-29a-3p, miRNA-144-5p, miRNA-27b-3p, and miRNA-151-5p). Subsequently, ovarian tissues from rats on the 6th (D6), 10th (D10), 15th (D15), and 45th (D45) of VCD injection were selected to detect the expression levels of target genes of target miRNAs and mRNAs and proteins on the primordial follicle hyperactivation signaling pathway.
